IL6ST (interleukin 6 signal transducer (gp130, oncostatin M receptor))
Signalling relations curated in SPIKE. Organism: Homo sapiens.

- Member of: Cytokine receptors (family); IL6-R (complex)
- Interacts with: STAT3 [PMID 8272872]; SHC1 [PMID 7963520]; IL6 (Y2H) [PMID 17145710]; ERBB2 [PMID 9590694]; AR [PMID 10930412]; SOCS3 [PMID 10777583]; CNTF [PMID 16051226]; OSM [PMID 16051226]; IL6ST [PMID 7744001]; IL6ST [PMID 7744001]; PTPN11 [PMID 9632795]; VAV1 [PMID 9013873]; CDK9 [PMID 12386808]; FES [PMID 7538109]; GRB2 [PMID 7963520]; HCK [PMID 9406996]; JAK2 [PMID 8174677]; LYN [PMID 9406996]; LIF (Y2H) [PMID 16051226, 17145710]